propanoyl-CoA C-acyltransferase
Rhea reaction RHEA:10408

Enzyme classification: EC 2.3.1.176, propanoyl-CoA C-acyltransferase
Equation: 4,8,12-trimethyltridecanoyl-CoA + propanoyl-CoA = 3-oxopristanoyl-CoA + CoA
Left side:
- 4,8,12-trimethyltridecanoyl-CoA [4,8,12-trimethyltridecanoyl-CoA(4−)]: CHEBI:57351; formula C37H62N7O17P3S, charge -4; SMILES CC(C)CCCC(C)CCCC(C)CCC(=O)SCCNC(=O)CCNC(=O)[C@H](O)C(C)(C)COP(=O)([O-])OP(=O)([O-])OC[C@H]1O[C@@H](n2cnc3c(N)ncnc32)[C@H](O)[C@@H]1OP(=O)([O-])[O-]
- propanoyl-CoA [propionyl-CoA(4−)]: CHEBI:57392; formula C24H36N7O17P3S, charge -4; SMILES CCC(=O)SCCNC(=O)CCNC(=O)[C@H](O)C(C)(C)COP(=O)([O-])OP(=O)([O-])OC[C@H]1O[C@@H](n2cnc3c(N)ncnc32)[C@H](O)[C@@H]1OP(=O)([O-])[O-]
Right side:
- 3-oxopristanoyl-CoA [3-oxopristanoyl-CoA(4−)]: CHEBI:57291; formula C40H66N7O18P3S, charge -4; SMILES CC(C)CCCC(C)CCCC(C)CCC(=O)C(C)C(=O)SCCNC(=O)CCNC(=O)[C@H](O)C(C)(C)COP(=O)([O-])OP(=O)([O-])OC[C@H]1O[C@@H](n2cnc3c(N)ncnc32)[C@H](O)[C@@H]1OP(=O)([O-])[O-]
- CoA [coenzyme A(4−)]: CHEBI:57287; formula C21H32N7O16P3S, charge -4; SMILES CC(C)(COP(=O)([O-])OP(=O)([O-])OC[C@H]1O[C@@H](n2cnc3c(N)ncnc32)[C@H](O)[C@@H]1OP(=O)([O-])[O-])[C@@H](O)C(=O)NCCC(=O)NCCS
Reaction SMILES (left to right): CC(C)CCCC(C)CCCC(C)CCC(=O)SCCNC(=O)CCNC(=O)[C@H](O)C(C)(C)COP(=O)([O-])OP(=O)([O-])OC[C@H]1O[C@@H](N2C=NC3=C2N=CN=C3N)[C@H](O)[C@@H]1OP(=O)([O-])[O-].CCC(=O)SCCNC(=O)CCNC(=O)[C@H](O)C(C)(C)COP(=O)([O-])OP(=O)([O-])OC[C@H]1O[C@@H](N2C=NC3=C2N=CN=C3N)[C@H](O)[C@@H]1OP(=O)([O-])[O-]>>CC(C)CCCC(C)CCCC(C)CCC(=O)C(C)C(=O)SCCNC(=O)CCNC(=O)[C@H](O)C(C)(C)COP(=O)([O-])OP(=O)([O-])OC[C@H]1O[C@@H](N2C=NC3=C2N=CN=C3N)[C@H](O)[C@@H]1OP(=O)([O-])[O-].CC(C)(COP(=O)([O-])OP(=O)([O-])OC[C@H]1O[C@@H](N2C=NC3=C2N=CN=C3N)[C@H](O)[C@@H]1OP(=O)([O-])[O-])[C@@H](O)C(=O)NCCC(=O)NCCS
Status: approved, chemically balanced.
Gene Ontology function: GO:0050632 propionyl-CoA C2-trimethyltridecanoyltransferase activity
Cross-references: MetaCyc 2.3.1.154-RXN; Reactome R-HSA-390224.4; KEGG R05330

Enzymes curated in Swiss-Prot (6 proteins, 6 organisms):
- Rattus norvegicus (Rat): Scp2, Sterol carrier protein 2 (P11915; physiological direction right-to-left; experimental; PMID:9245689)
- Bos taurus (Bovine): SCP2, Sterol carrier protein 2 (P07857; physiological direction right-to-left; by similarity)
- Gallus gallus (Chicken): SCP2, Sterol carrier protein 2 (Q07598; physiological direction right-to-left; by similarity)
- Homo sapiens (Human): SCP2, Sterol carrier protein 2 (P22307; physiological direction right-to-left; by similarity)
- Mus musculus (Mouse): Scp2, Sterol carrier protein 2 (P32020; physiological direction right-to-left; curator inference; PMID:10706581)
- Oryctolagus cuniculus (Rabbit): SCP2, Sterol carrier protein 2 (O62742; physiological direction right-to-left; by similarity)

Literature: PMID:9245689
